# 3-Hydroxy-3-(4-hydroxyphenyl)propanoate
KEGG compound C22890

Properties:
* Formula: C9H10O4
* Exact mass: 182.0579
* Mol weight: 182.17

Reactions:
* 4-Coumarate + H2O <=> 3-Hydroxy-3-(4-hydroxyphenyl)propanoate (R13287, EC 4.1.2.66)
* 3-Hydroxy-3-(4-hydroxyphenyl)propanoate <=> 4-Hydroxybenzaldehyde + Acetate (R13288, EC 4.1.2.66)

Cross-references:
* PubChem: 497620242
